gmnc (ZFIN:ZDB-GENE-121211-1)
Organism: Danio rerio
Type: Gene Ontology causal activity model

Annotated activities:
- gmnc acts causally upstream of or within multi-ciliated epithelial cell differentiation [PMID 26778655]